# N1x-N1y:*-C1a:C1y+C1y-C1y+C1y
KEGG reaction class RC03227 (atom-type changes at the reaction centre, the different atoms and the matched atoms)

## Substrate-product pairs
  N-Methylpavine / (+/-)-Pavine

## Reactions
  S-Adenosyl-L-methionine + (+/-)-Pavine <=> S-Adenosyl-L-homocysteine + N-Methylpavine (R10680)
